Ligand: Nptx1
Organism: Mus musculus
Protein name: Neuronal pentraxin-1

Receptors in cell-cell communication lists:
Nptxr (Neuronal pentraxin receptor): listed by CellTalkDB, ConnectomeDB2025, LIANA mouse consensus; inferred from the human pair; PMID 10748068, 9261167
Gria4 (Glutamate receptor 4): listed by ConnectomeDB2025; inferred from the human pair; PMID 17610819